Reaction: alpha,alpha-trehalose (MNXM1364185) + Trehalose dimycolate (MNXM1562576) = 2 Trehalose monomycolate (MNXM1562575)
Mass and charge balanced.
Compounds:
- alpha,alpha-trehalose (MNXM1364185; chebi:16551), C12H22O11, charge 0, SMILES OC[C@H]1O[C@H](O[C@H]2O[C@H](CO)[C@@H](O)[C@H](O)[C@H]2O)[C@H](O)[C@@H](O)[C@@H]1O
- Trehalose dimycolate (MNXM1562576; keggC:C22877), C32H54O15*4, charge 0, SMILES [*]CCCCC(O)C(CCC[*])C(=O)OC[C@H]1O[C@H](O[C@H]2O[C@H](COC(=O)C(CCC[*])C(O)CCCC[*])[C@@H](O)[C@H](O)[C@H]2O)[C@H](O)[C@@H](O)[C@@H]1O
- Trehalose monomycolate (MNXM1562575; keggC:C22876), C22H38O13*2, charge 0, SMILES [*]CCCCC(O)C(CCC[*])C(=O)OC[C@H]1O[C@H](O[C@H]2O[C@H](CO)[C@@H](O)[C@H](O)[C@H]2O)[C@H](O)[C@@H](O)[C@@H]1O

The same reaction in each source database:
- KEGG: 2 Trehalose monomycolate <=> alpha,alpha-Trehalose + Trehalose dimycolate

Names: trehalose monomycolate:trehalose monomycolate 6'-mycolyltransferase; trehalose O-mycolyltransferase
EC numbers: 2.3.1.122 (trehalose O-mycolyltransferase)
Source identifiers: KEGG R13277
MetaNetX MNXR199275
